Possible Homo sapiens genes, matched automatically to the figure's text: PI3, CAT, IL2, G6PD, PRX
Possible Mus musculus genes, matched automatically to the figure's text: mn, Cat, Il2, H20, Prx, pr

Caption: The signaling pathway changes triggered by HLJDD and its three principals. Red arrow represents the increased metabolites in MCAO rats and blue arrow represents the decreased metabolites in MCAO rats, as determined by 1H NMR. HLJDD and its three principals greatly improved the damaged energy metabolism and significantly increased cellular antioxidants to scavenge overgenerated ROS during I/R. Autophagy could be induced by the inactivation of GSK-3β, which in turn was regulated by Akt. Upon the treatment of HD, Ber, and Jas, GSK-3β was inactivated via the regulation of the Akt, a positive regulator of p-GSK-3β (arrow: positive regulation; blunt-ended line: negative regulation). Similarly, the level of p-GSK-3β was increased by HD, Ber, and Jas. HD, Ber, and Bai treatments inactivated p65 by regulation of IKK or PI3K/Akt. COX2 and iNOS are downstream of the p65-active signaling pathway. As a result, inflammatory responses were inhibited.
Paper: Treatment Effects of Ischemic Stroke by Berberine, Baicalin, and Jasminoidin from Huang-Lian-Jie-Du-Decoction (HLJDD) Explored by an Integrated Metabolomics Approach. Qian Zhang, et al. Oxid Med Cell Longev. 2017;2017:9848594. PMC5574319, F11
Pathway figure: Signaling pathway changes triggered by HLJDD and its three principals
